Plasma proteomics reveals an improved cardio-metabolic profile in patients with type 2 diabetes post-liraglutide treatment
Plasma proteomics reveals an improved cardio-metabolic profile in patients with type 2 diabetes post-liraglutide treatment. Aishah A Ekhzaimy, et al. Diab Vasc Dis Res. 2022 May-Jun;19(3):14791641221094322. PMC9152203, F3

The most enriched interaction network of the differentially expressed proteins in liraglutide pre-treatment compared to the post-treatment states. Red nodes indicate upregulated expression; green nodes indicate downregulated expression. The central nodes of the pathway related to signaling of the NFKB, ERK1/2, and P38 MAPK were found to be deregulated between the two states. Uncolored nodes are proposed by ingenuity pathway analysis and indicate potential targets that were functionally coordinated with the differentially expressed proteins. Solid lines indicate direct molecular interactions, and dashed lines represent indirect interactions.

Text mining of the figure suggests these Homo sapiens genes: SERPINA3, FGL1, HPX, RBP4, MAP2, MAP2K1, APOH, KRT10, SERPING1, CFB
